Curated chemical-gene interactions, Comparative Toxicogenomics Database
Organism: Mus musculus

Effects on cell and tissue processes:
- [Heroin affects terpene metabolic process] which results in decreased abundance of the compound, in Liver (PMID 36502556)

Compound: isoalantolactone (MeSH C032787)
